Mir28a (MGI:MGI:3619267)
Organism: Mus musculus
Type: Gene Ontology causal activity model

Annotated activities:
- Mir28a acts causally upstream of or within sensory perception of sound [expression pattern: PMID 23646144]
- Mir28a acts causally upstream of or within cellular response to leukemia inhibitory factor [expression pattern: PMID 20439489]
- Mir28a acts causally upstream of or within long-term synaptic potentiation [expression pattern: PMID 25858512]
Other statements:
- Mir28a (part of RISC complex) [direct assay: PMID 22503104]
- Mir28a (part of RISC-loading complex) [direct assay: PMID 22503104]